Calvin cycle in Trichormus variabilis (strain ATCC 29413 / PCC 7937) (Anabaena variabilis)

Class: Carbohydrate biosynthesis

Member: D-fructose 1,6-bisphosphatase class 2/sedoheptulose 1,7-bisphosphatase, gene Ava_3697, UniProt Q3M6T3, EC 3.1.3.11, 3.1.3.37
  beta-D-fructose 1,6-bisphosphate + H2O = beta-D-fructose 6-phosphate + phosphate [RHEA:11064]
  D-sedoheptulose 1,7-bisphosphate + H2O = D-sedoheptulose 7-phosphate + phosphate [RHEA:17461]
  Cofactors: Mn(2+)
Member: Fructose-1,6-bisphosphatase class 1, gene fbp (Ava_1680), UniProt Q3MCI4, EC 3.1.3.11
  beta-D-fructose 1,6-bisphosphate + H2O = beta-D-fructose 6-phosphate + phosphate [RHEA:11064]
  Cofactors: Mg(2+)
  Location: Cytoplasm
  Evidence for the pathway: by sequence model
Member: Glyceraldehyde-3-phosphate dehydrogenase 2, gene gap2 (Ava_2318), UniProt P34917, EC 1.2.1.59
  D-glyceraldehyde 3-phosphate + phosphate + NADP(+) = (2R)-3-phospho-glyceroyl phosphate + NADPH + H(+) [RHEA:10296]
  D-glyceraldehyde 3-phosphate + phosphate + NAD(+) = (2R)-3-phospho-glyceroyl phosphate + NADH + H(+) [RHEA:10300]
  Location: Cytoplasm
  Evidence for the pathway: by similarity
